Organism: Clostridium perfringens (strain ATCC 13124 / DSM 756 / JCM 1290 / NCIMB 6125 / NCTC 8237 / Type A)

Sub-pathway: isopentenyl diphosphate from 1-deoxy-D-xylulose 5-phosphate
Step 1 of 6: 1-deoxy-D-xylulose 5-phosphate reductoisomerase, gene dxr (CPF_1948), UniProt Q0TPQ9, EC 1.1.1.267
  1-deoxy-D-xylulose 5-phosphate + NADPH + H(+) => 2-C-methyl-D-erythritol 4-phosphate + NADP(+) [RHEA:13717]
  Cofactors: Mg(2+), Mn(2+)
  Function: Catalyzes the NADPH-dependent rearrangement and reduction of 1-deoxy-D-xylulose-5-phosphate (DXP) to 2-C-methyl-D-erythritol 4-phosphate (MEP).
  Evidence for the pathway: by sequence model
Step 2 of 6: 2-C-methyl-D-erythritol 4-phosphate cytidylyltransferase, gene ispD (CPF_2739), UniProt Q0TMM2, EC 2.7.7.60
  2-C-methyl-D-erythritol 4-phosphate + CTP + H(+) = 4-CDP-2-C-methyl-D-erythritol + diphosphate [RHEA:13429]
  Evidence for the pathway: by sequence model
Step 3 of 6: 4-diphosphocytidyl-2-C-methyl-D-erythritol kinase, gene ispE (CPF_2476), UniProt Q0TNA0, EC 2.7.1.148
  4-CDP-2-C-methyl-D-erythritol + ATP = 4-CDP-2-C-methyl-D-erythritol 2-phosphate + ADP + H(+) [RHEA:18437]
  Function: Catalyzes the phosphorylation of the position 2 hydroxy group of 4-diphosphocytidyl-2C-methyl-D-erythritol.
  Evidence for the pathway: by sequence model
Step 4 of 6: 2-C-methyl-D-erythritol 2,4-cyclodiphosphate synthase, gene ispF (CPF_2616), UniProt Q0TMY4, EC 4.6.1.12
  4-CDP-2-C-methyl-D-erythritol 2-phosphate = 2-C-methyl-D-erythritol 2,4-cyclic diphosphate + CMP [RHEA:23864]
  Cofactors: a divalent metal cation
  Evidence for the pathway: by sequence model
Step 6 of 6: 4-hydroxy-3-methylbut-2-enyl diphosphate reductase, gene ispH (CPF_1341), UniProt Q0TRF3, EC 1.17.7.4
  isopentenyl diphosphate + 2 oxidized [2Fe-2S]-[ferredoxin] + H2O = (2E)-4-hydroxy-3-methylbut-2-enyl diphosphate + 2 reduced [2Fe-2S]-[ferredoxin] + 2 H(+) [RHEA:24488]
  dimethylallyl diphosphate + 2 oxidized [2Fe-2S]-[ferredoxin] + H2O = (2E)-4-hydroxy-3-methylbut-2-enyl diphosphate + 2 reduced [2Fe-2S]-[ferredoxin] + 2 H(+) [RHEA:24825]
  Cofactors: [4Fe-4S] cluster
  Evidence for the pathway: by sequence model

Pathway: isopentenyl diphosphate biosynthesis via DXP pathway (isoprenoid biosynthesis) in Clostridium perfringens (strain ATCC 13124 / DSM 756 / JCM 1290 / NCIMB 6125 / NCTC 8237 / Type A).
